Organism: Corynebacterium glutamicum ATCC 13032
Source: CoryneRegNet 7

Activated targets (15):
Operon starting at cg3372
  - cg3372: predicted, PMID 18854009
  - cg3373: predicted, PMID 18854009
  - cg3374: predicted, PMID 18854009
  - cg3375: predicted, PMID 18854009
Operon starting at cg1514
  - cg4005: predicted, PMID 18854009
  - cg1514: predicted, PMID 18854009
- cg0012: predicted, PMID 18854009
Operon starting at cg3118
  - cg3112: predicted, PMID 18854009
  - cg3113: predicted, PMID 18854009
  - cysN (cg3114): predicted, PMID 18854009
  - cysD (cg3115): predicted, PMID 18854009
  - cysH (cg3116): predicted, PMID 18854009
  - cg3117: predicted, PMID 18854009
  - cysI (cg3118): experimental, PMID 18854009
- cysJ (cg3119): predicted, PMID 18854009

Repressed targets (3):
Operon starting at cg3138
  - cg3138: predicted, PMID 18854009
  - cg3139: predicted, PMID 18854009
- cg2810: predicted, PMID 18854009

Regulon: cg0156 regulon
